GNAI3: pathway-derived functional interactions
Reactome functional interaction network. Organism: Homo sapiens.

GNAI3 acts on [activation, same complex, same reaction, shared input] ADCY1, ADCY4.
GNAI3 acts on [activation, same complex, shared input] ESR1, STRN.
GNAI3 acts on [activation, same reaction] RHOA.
GNAI3 acts on [activation] AKT1, CDC42, GLI1, HRAS, KRAS, MAPK1, MAPK14, MAPK3, MAPK8, NOS3, NRAS, PLCG1, RAC1.
GNAI3 acts on and is acted on by [activation] PTPN11.
GNAI3 inhibits (-) [inhibition, same complex, shared input] GNAL.
GNAI3 inhibits (-) [inhibition] BCAR1, CD247, CD3D, CD3E, CD3G, CD4, GNAS, HLA-DRA, HLA-DRB1, PTK2, PXN, TRAV3, TRB.
GNAI3 inhibits (-) and is acted on by [activation, inhibition, same complex, same reaction, shared input] GNB1, GNG2.
GNAI3 inhibits (-) and is acted on by [activation, inhibition, same complex, shared input] CXCL12.
GNAI3 inhibits (-) and is acted on by [activation, inhibition] BLK, FGR, FYN, HCK, JAK2, LCK, LYN, YES1.
GNAI3 is acted on by [activation, catalysis, same complex, shared input] RGS1, RGS10, RGS14, RGS16, RGS18, RGS6, RGS7.
GNAI3 is acted on by [activation, inhibition, same complex, shared input] CXCR4, SRC.
GNAI3 is acted on by [activation, same complex, shared input] CXCR3, LPAR1, PF4, RGS19, RGS20, RGS4.
GNAI3 is acted on by [activation] AR, F2R, SMO.
GNAI3 is acted on by [catalysis, same complex, shared input] RGS11, RGS12, RGS13, RGS17, RGS3, RGS5, RGS9.
GNAI3 is functionally linked, without direction, to [activation, inhibition, same complex, same reaction, shared input] ADCY2, ADCY3, ADCY5, ADCY6, ADCY7, ADCY8, ADCY9.
GNAI3 is functionally linked, without direction, to [same complex, shared input] ACKR3, ADORA1, ADORA3, ADRA2A, ADRA2B, ADRA2C, AGT, AGTR2, ANXA1, APLN, APLNR, APP, BDKRB1, BDKRB2, C3, C3AR1, C5, C5AR1, CASR, CCL1, CCL13, CCL16, CCL19, CCL20, CCL21, CCL23, CCL25, CCL27, CCL28, CCL4, CCL5, CCR1, CCR10, CCR2, CCR3, CCR4, CCR5, CCR6, CCR7, CCR8, CCR9, CHRM2, CHRM4, CNR1, CNR2, CORT, CX3CL1, CX3CR1, CXCL1, CXCL10, CXCL11, CXCL13, CXCL16, CXCL2, CXCL3, CXCL5, CXCL6, CXCL8, CXCL9, CXCR1, CXCR2, CXCR5, CXCR6, DRD2, DRD3, DRD4, EDN1, EDNRB, EGF, EGFR, FPR1, FPR2, FPR3, GAB1, GABBR1, GABBR2, GAL, GALR1, GALR2, GALR3, GNAI1, GNB2, GNB3, GNB4, GNG10, GNG11, GNG12, GNG3, GNG4, GNG5, GNG7, GNG8, GNGT1, GNGT2, GPER1, GPR17, GPR18, GPR183, GPR31, GPR37, GPR37L1, GRM2, GRM3, GRM4, GRM6, GRM7, GRM8, HCAR1, HCAR2, HCAR3, HEBP1, HRH4, HTR1A, HTR1B, HTR1D, HTR1E, HTR1F, HTR5A, INSL5, KNG1, LPAR2, LPAR3, LPAR5, MCHR1, MCHR2, MT-RNR2, MTNR1A, MTNR1B, NMS, NMU, NMUR1, NMUR2, NPB, NPBWR1, NPBWR2, NPW, NPY, NPY1R, NPY2R, NPY4R, NPY5R, OPRD1, OPRK1, OPRL1, OPRM1, OXER1, OXGR1, P2RY12, P2RY13, P2RY14.
GNAI3 is functionally linked, without direction, to [same complex, shared input] P2RY4, PDYN, PENK, PMCH, PNOC, POMC, PPBP, PPY, PSAP, PTGDR2, PTGER3, PYY, RASA1, RGS21, RGS8, RLN3, RXFP3, RXFP4, S1PR1, S1PR2, S1PR3, S1PR4, S1PR5, SAA1, SST, SSTR1, SSTR2, SSTR3, SSTR4, SSTR5, SUCNR1, TAS1R1, TAS1R2, TAS1R3, TAS2R1, TAS2R10, TAS2R13, TAS2R14, TAS2R16, TAS2R19, TAS2R20, TAS2R3, TAS2R30, TAS2R31, TAS2R38, TAS2R39, TAS2R4, TAS2R40, TAS2R41, TAS2R42, TAS2R43, TAS2R45, TAS2R46, TAS2R5, TAS2R50, TAS2R60, TAS2R7, TAS2R8, TAS2R9.
GNAI3 is functionally linked, without direction, to [same reaction] FLT1, GNAZ, PDGFB, PDGFRB, VEGFA.
GNAI3 is inhibited by (-) [inhibition] GPSM1, GPSM2, GPSM3.